Level of organisation: Cellular
Component: process sodium ion import (GO:0097369), object gill (UBERON:0002535), action decreased
Upstream events: Decreased Na/K ATPase activity
Downstream events: Decreased, Plasma sodium concentrations
Taxa (evidence): fish (high)
Life stages: Juvenile (high), Adult (high)
Sex: Unspecific (high)

Name: Decreased, Sodium uptake in gills
Key event 2236, AOP-Wiki

Part of:
- Decreased Sodium/Potassium ATPase activity leads to Heart failure (AOP 539, as key event)

How it works:
Gills are a major organ for uptake of ions from the surrounding water environment through specialized cells known as ionocytes, with ionocytes having an important role in ion balance and osmoregulation (Hwang et al. 2011). Sodium uptake across membranes can occur via passive or active transport (Neverisky and Abbott 2015). In facilitated diffusion, sodium molecules move from high concentration to low concentration across a membrane pore. Active transport uses cellular energy (ex. adenosine triphosphate) to move sodium across membranes against its electrochemical gradient (ex. sodium-potassium pump). Freshwater organisms are hypertonic (higher ion concentration) compared to the aquatic environment, requiring active transport of sodium. Generally decrease in sodium uptake is studied in disruption of active transport, because of decrease in enzyme activity, or direct blocking of the pore or pump mechanism.

How it is measured or detected:
Sodium concentrations can be measured via ion chromatography, spectrophotometry, or enzyme assays (Buzanovskii 2016). Flux chambers can be used to measure the rate of sodium uptake into gills based on the change in measured concentrations in the experimental chamber (Pelgrom et al. 1995).

Taxonomic applicability:
Life Stage: Applies to all life stages with gills (ex. juvenile and adult).
Sex: Applies to both males and females; not sex-specific.
Taxonomic: Present broadly in freshwater fish as sodium is an essential nutrient and key determinant of osmolality.

References:
Buzanovskii, V.A. 2016. Ion chromatography, spectrophotometry, titrimetry, and gravimetry measurements of sodium concentration in the blood. Measurement Techniques 59(6): 678-683.
Hwang, P.-P., Lee, T.-H., and Lin, L.-Y. 2011. Ion regulation in fish gills: recent progress in the cellular and molecular mechanisms. American Journal of Physiology. Regulatory, Integrative and Comparative Physiology 301: R28–R47.
Neverisky, D.L. and Abbott, G.W. 2015. Ion channel-transporter interactions. Critical Reviews in Biochemistry and Molecular Biology 51(4): 257–267.
Pelgrom, S.M.G.J., Lock, R.A.C., Balm, P.H.M., Wendelaar Bonga, S.E. 1995. Integrated physiological response of tilapia, Oreochromis mossambicus, to sublethal copper exposure. Aquatic Toxicology 32: 303-320.
NOTE: Italics indicate edits from John Frisch September 2024